ATG4B (autophagy related 4B cysteine peptidase)
Homo sapiens, PhosphoSitePlus regulatory sites

Protein type: Autophagy; EC 3.4.22.-; Protease; Ubiquitin conjugating system
UniProt: Q9Y4P1

Modified sites with a known effect (4):
- S34 phosphorylation: WILGRKYsIFTEKDE | function: protein degradation; intracellular localization; enzymatic activity, induced | process: autophagy, induced | protein binding: ATP5C (induced) | note: increased localization and import to mitochondria;  inhibits the F1Fo-ATP synthase activity; promotes p62 degradation; promotes Warburg effect | PMID 29165041; 33607258
- S316 phosphorylation: SIAELDPsIAVGFFC | domain Peptidase_C54 | function: molecular association, regulation | protein binding: LC3B (disrupted) | PMID 28821708
- S383 phosphorylation: RLERFFDsEDEDFEI | domain ATG4_LIR | function: molecular association, regulation; enzymatic activity, induced | process: carcinogenesis, induced; autophagy, induced; cell growth, induced | protein binding: LC3A (induced) | PMID 26378241; 29232556
- S392 phosphorylation: DEDFEILsL______ | function: molecular association, regulation; enzymatic activity, induced | process: autophagy, induced | protein binding: LC3A (induced) | PMID 26378241
